Key genes and metabolic changes in the natamycin biosynthetic pathway in the natamycin high-producing strain AG-2
Improved Natamycin Production in Streptomyces gilvosporeus Through Mutagenesis and Enhanced Nitrogen Metabolism. Liang Wang, et al. Microorganisms. 2025 Feb;13(2). PMC11857858, F5

Key genes and metabolic changes in the natamycin biosynthetic pathway in the natamycin high-producing strain AG-2. Red indicates upregulated genes/metabolites, while blue indicates downregulated genes/metabolites. The red numbers represent the fold changes in upregulated genes, and the blue numbers represent the fold changes in downregulated genes
